Organism: Homo sapiens
Source: miRTarBase
Content: experimentally tested microRNA to target interactions; genes are those of the organism named

Weak evidence from HITS-CLIP, PMID 19536157 (1):
- GTF2A1 (general transcription factor IIA subunit 1)

Weak evidence from HITS-CLIP, PMID 23313552 (3):
- RPS24 (ribosomal protein S24)
- THAP6 (THAP domain containing 6)
- ZC3H4 (zinc finger CCCH-type containing 4)

Weak evidence from HITS-CLIP, PMID 23824327 (12):
- CELF1 (CUGBP Elav-like family member 1)
- KCNE4 (potassium voltage-gated channel subfamily E regulatory subunit 4)
- FOXK1 (forkhead box K1)
- TTC9C (tetratricopeptide repeat domain 9C)
- SNTN (sentan, cilia apical structure protein)
- MCM8 (minichromosome maintenance 8 homologous recombination repair factor)
- FBXO36 (F-box protein 36)
- PNRC1 (proline rich nuclear receptor coactivator 1)
- ACOT2 (acyl-CoA thioesterase 2)
- BPTF (bromodomain PHD finger transcription factor)
- DRC12 (dynein regulatory complex subunit 12 homolog)
- PARP2 (poly(ADP-ribose) polymerase 2)

Weak evidence from HITS-CLIP, PMID 27418678 (1):
TSPAN31

Weak evidence from PAR-CLIP, PMID 20371350 (4):
HMGB1 NCMAP PHF13 ABT1

Weak evidence from PAR-CLIP, PMID 21572407 (5):
ASF1B, FAM222B, HOXA3, KANK1, ZNF526

Weak evidence from PAR-CLIP, PMID 22012620 (3):
PNMA5 EZR DDHD2

Weak evidence from PAR-CLIP, PMID 22100165 (2):
MAPT TBC1D12

Weak evidence from PAR-CLIP, PMID 23592263 (10):
- CYP11A1 (cytochrome P450 family 11 subfamily A member 1)
- DUSP7 (dual specificity phosphatase 7)
- HMGXB3 (HMG-box containing 3)
- NUFIP2 (nuclear FMR1 interacting protein 2)
- PPIC (peptidylprolyl isomerase C)
- SLC7A1 (solute carrier family 7 member 1)
- SMOX (spermine oxidase)
- TAOK1 (TAO kinase 1)
- TMOD3 (tropomodulin 3)
- YRDC (yrdC N6-threonylcarbamoyltransferase domain containing)

Weak evidence from PAR-CLIP, PMID 26701625 (10):
- SLC16A3 (solute carrier family 16 member 3)
- PEA15 (proliferation and apoptosis adaptor protein 15)
- PTPA (protein phosphatase 2 phosphatase activator)
- GATM (glycine amidinotransferase)
- ZBTB7A (zinc finger and BTB domain containing 7A)
- CLDN4 (claudin 4)
- DIAPH1 (diaphanous related formin 1)
- IP6K1 (inositol hexakisphosphate kinase 1)
- SUSD6 (sushi domain containing 6)
- GLG1 (golgi glycoprotein 1)

Weak evidence from PAR-CLIP, PMID 27292025 (3):
CD9, GDE1, WASF2

microRNA: hsa-miR-3677-5p
